MNXR132608: enoyl-[acyl-carrier-protein] reductase (NADPH, Re-specific)

Reaction: Dodecanoyl-N-acetylcysteamine (MNXM167657) + NADP(+) (MNXM5) = trans-2-Dodecenoyl-N-acetylcysteamine (MNXM169271) + NADPH (MNXM738702)
Not balanced or not checked.
Compounds:
- Dodecanoyl-N-acetylcysteamine (MNXM167657; sabiorkM:29822)
- NADP(+) (MNXM5; chebi:58349), C21H25N7O17P3, charge -3, SMILES NC(=O)C1=CC=C[N+]([C@@H]2O[C@H](COP(=O)([O-])OP(=O)([O-])OC[C@H]3O[C@@H](N4C=NC5=C4N=CN=C5N)[C@H](OP(=O)([O-])[O-])[C@@H]3O)[C@@H](O)[C@H]2O)=C1
- trans-2-Dodecenoyl-N-acetylcysteamine (MNXM169271; sabiorkM:29823)
- NADPH (MNXM738702; chebi:57783), C21H26N7O17P3, charge -4, SMILES NC(=O)C1=CN([C@@H]2O[C@H](COP(=O)([O-])OP(=O)([O-])OC[C@H]3O[C@@H](N4C=NC5=C4N=CN=C5N)[C@H](OP(=O)([O-])[O-])[C@@H]3O)[C@@H](O)[C@H]2O)C=CC1
EC numbers: 1.3.1.39 (enoyl-[acyl-carrier-protein] reductase (NADPH, Re-specific))

The same reaction in each source database:
- SABIO-RK 14081: H+ + NADPH + trans-2-Dodecenoyl-N-acetylcysteamine = NADP+ + Dodecanoyl-N-acetylcysteamine
